FOXP4-AS1 May be a Potential Prognostic Biomarker in Human Cancers: A Meta−Analysis and Bioinformatics Analysis
FOXP4-AS1 May be a Potential Prognostic Biomarker in Human Cancers: A Meta−Analysis and Bioinformatics Analysis. Guangming Zhang, et al. Front Oncol. 2022;12:799265. PMC9204280, F10

Differentially expressed gene interaction network analysis. Green nodes represent target genes and sky blue nodes represent the related pathway. GO:0005654 (nucleoplasm); GO:0005694 (chromosome); GO:0071162 (CMG complex); GO:0007049 (cell cycle); GO:0006268 (DNA unwinding); GO:0006271 (DNA strand elongation); GO:0017116 (ATP-dependent DNA helicase activity); GO:0000727 (double-strand break repair); GO:0006189 (‘de novo’ IMP biosynthetic process); GO:0006260 (DNA replication).

Possible Homo sapiens genes, matched automatically to the figure's text: PSMG1, RCCD1, RFC3, RFC4, RPF2, PPIL1, RPP40, RUVBL1, SKP2, PPAT, SNRPC, SRPK1, SSRP1, POLA1, SUV39H2, TIPIN, PFAS, PDCD2L, PAICS, TRAP1, TRIP13, NPM3, NPM1, MDC1, MIS18A, MPLKIP, MTIF2, FOXP4-AS1, WDR43, ATAD2, ATIC, MCM7, BRIX1, BYSL, LSM7, CAD, CDC123, CCDC86, LSM2, CDC25A, LRPPRC, CDC45, GMNN, GINS2, GINS1, GART, FBL, FANCI, EEF1E1, DSCC1, DKC1, CPSF3, CENPV, CENPN
